Dimethylamines
Homo sapiens, Comparative Toxicogenomics Database, MeSH D004123

Dimethylamines analog results in decreased activity of protein:
- CA1, CA2 (PMID 29457667)
